7-dehydroporiferasterol biosynthesis (MetaCyc pathway; reactions matched in BKMS-react)

1. 22-dihydrochondrillasterol + ferrocytochrome b5 + dioxygen + H+ = porifersta-5,7-dienol + ferricytochrome b5 + H2O
   enzyme: DELTA7-sterol 5(6)-desaturase (EC 1.14.19.20) [Homo sapiens SC5D; Mus musculus Sc5d; Saccharomyces cerevisiae S288C ERG3; Arabidopsis thaliana STE1, HDF7]
   note: natural substrates, protein
   ids: MetaCyc RXN-13892
2. S-adenosyl-L-methionine + obtusifoliol = 4alpha,14alpha-dimethyl-porifersta-8,25(27)-dienol + S-adenosyl-L-homocysteine + H+
   enzyme:  (EC 2.1.1)
   note: natural substrates
   ids: MetaCyc RXN-13896
3. porifersta-5,7-dienol + NADP+ = 7-dehydroporiferasterol + NADPH + H+
   enzyme:  (EC 1.3.1)
   note: natural substrates
   ids: MetaCyc RXN-13891
4. 4alpha,14alpha-dimethyl-porifersta-8,25(27)-dienol = porifersta-8,25(27)-dienol
   enzyme: no enzyme assigned
   note: natural substrates
   ids: MetaCyc RXN-13895
5. porifersta-8,25(27)-dienol = porifersta-7,25(27)-dienol
   enzyme:  (EC 5.3.3)
   note: natural substrates
   ids: MetaCyc RXN-13894
6. porifersta-7,25(27)-dienol + H+ + NADPH = 22-dihydrochondrillasterol + NADP+
   enzyme:  (EC 1.3.1)
   note: natural substrates
   ids: MetaCyc RXN-13893
Gene names in square brackets are Swiss-Prot proteins with that EC number.